Biotransformation rule bt0049: 1,2-Alkene -> 1,2-Epoxide (EAWAG-BBD)

Aerobic Likelihood: Neutral
EAWAG-BBD Reaction(s):
- Ethylene (C=C) + O2 + NADH + H+ => Ethylene Oxide (C1CO1) + NAD+ + H2O; catalysed by alkene monooxygenase (EC 1.14.13.69); reference: Small FJ, Ensign SA. J Biol Chem (1997) 272(40): 24913-20.
- Propylene + O2 + NADH => (R)-1,2-Epoxypropane (C[C@@H]1CO1) + OH- + NAD+; catalysed by alkene monooxygenase (EC 1.14.13.69); reference: Small FJ, Ensign SA. J Biol Chem (1997) 272(40): 24913-20.
- Propylene + O2 + NADH => (S)-1,2-Epoxypropane (C[C@H]1CO1) + OH- + NAD+; catalysed by alkene monooxygenase (EC 1.14.13.69); reference: Small FJ, Ensign SA. J Biol Chem (1997) 272(40): 24913-20.
- Styrene (C=Cc1ccccc1) + H+ + NADPH + O2 => Styrene oxide + NADP+ +  H2O; catalysed by styrene monooxygenase (EC 1.14.13.-); reference: Cox HH, Faber BW, Van Heiningen WN, Radhoe H, Doddema HJ, Harder W. Appl Environ Microbiol (1996) 62(4): 1471-4.
Comments:
Acts on any terminal 1,2-alkene. Rule is excluded from acting on any reactant that already contains an epoxide.
Similarities:
bt0066: 1-Halo, 2-hydroxyaliphatic --> 1,2-Epoxyaliphatic
bt0399: 1-Methylcyclohexene derivative --> 1,2-Epoxy-1-Methylcyclohexane derivative
Enzymes whose known reactions match this rule in silico (enviLink):  (EC 1.14.13.-); alkene monooxygenase (EC 1.14.13.69); styrene monooxygenase (EC 1.14.14.11).